A KEGG ortholog group

[Reactions catalysed]
  D-Mannitol 1-phosphate + H2O <=> Mannitol + Orthophosphate (R02167)

[Pathways]
  Fructose and mannose metabolism (map00051)
  Metabolic pathways (map01100)

[Functional classification]
  Enzymes > 3. Hydrolases > 3.1  Acting on ester bonds > 3.1.3  Phosphoric-monoester hydrolases > 3.1.3.22  mannitol-1-phosphatase
  Enzymes > 3. Hydrolases > 3.1  Acting on ester bonds > 3.1.3  Phosphoric-monoester hydrolases > 3.1.3.23  sugar-phosphatase
  Enzymes > 3. Hydrolases > 3.1  Acting on ester bonds > 3.1.3  Phosphoric-monoester hydrolases > 3.1.3.50  sorbitol-6-phosphatase

The ortholog described above: mannitol-1-/sugar-/sorbitol-6-phosphatase
KEGG ortholog K19270
Symbol: hxpA
EC: 3.1.3.22, 3.1.3.23, 3.1.3.50

[Genes in model organisms]
  Escherichia coli K-12 MG1655: hxpA

[Cross-references]
  COG: COG0637
  GO: 0050084 0050308 0050286

[References]
  Kuznetsova E et al. Genome-wide analysis of substrate specificities of the Escherichia coli haloacid dehalogenase-like phosphatase family. J Biol Chem 281:36149-61 (2006) doi:10.1074/jbc.M605449200
  Sevin DC et al. Nontargeted in vitro metabolomics for high-throughput identification of novel enzymes in Escherichia coli. Nat Methods 14:187-194 (2017) doi:10.1038/nmeth.4103
